Possible Homo sapiens genes, matched automatically to the figure's text: TNF, TRADD, IL18, CD163, HMGCR, SYK, MYD88, TBK1, STING1, IRF1, IL10, CASP1, TNFSF10, IRF9, RIPK3, NOS2, RIPK1, FADD, IL6, CXCL8, GSDME, MLKL, P2RX7, CXCL9, CXCL10, CXCR3, CCR1, CCR5, CCR3, CCR6, SPI1, TBX21, CCL2, CDH1, IL2, IL9, EOMES, GZMB, PRF1, APC

Caption: Pathogen Induced Cytokine Storm Signaling Pathway regulation by MARV and SUDV in ERBs. The map was generated using the IPA molecular activity predictor (MAP) analysis of the canonical Pathogen Induced Cytokine Storm Signaling Pathway (A) in macrophages, (B) exogenously, (C) in endothelial cells, (D) in Th1 cells, (E) in Th9 cells, (F) in cytotoxic T cells/NK cells and (G) in hepatocytes. Within macrophages and for exogenous gene expression (A, B), only genes actually observed in our data as differentially expressed are indicated as red (upregulated) or green (downregulated), while downstream responses (cartwheel and cross symbols) predicted as differentially regulated (orange for upregulated and blue for downregulated) based on the true DEGs are included. For the downstream signaling and responses in other cell types in this pathway (C–G) both real observed (red-green) and predicted (orange-blue) gene expression and downstream processes are included. For every symbol, the left half always corresponds to the relevant response or prediction for MARV, and the right half corresponds to the relevant response or prediction for SUDV. Orange arrows represent predicted upregulation, blue arrows predicted downregulation, yellow arrows ambiguous prediction and grey arrows no differential regulation
Paper: Marburg and Sudan viruses elicit divergent interferon responses and cytokine storm signaling in Egyptian rousette bat macrophages. Ivet A. Yordanova, et al. Front Immunol. 2025;16(NA). PMC12575105, F7
Pathway figure: Pathogen Induced Cytokine Storm Signaling Pathway regulation by MARV and SUDV in ERBs
